Drug: Glucagon (USP/INN)
KEGG drug D00116
Also called: Glucagon (genetical recombination) (JP19)

Properties:
- Formula: C153H225N43O49S
- Exact mass: 3480.6157
- Mol weight: 3482.75
- Type: Peptide
- Sequence: His Ser Gln Gly Thr Phe Thr Ser Asp Tyr Ser Lys Tyr Leu Asp Ser Arg Arg Ala Gln Asp Phe Val Gln Trp Leu Met Asn Thr

Efficacy:
- Antidiabetic, Diagnostic, Glucagon receptor agonist

Targets:
- GCGR

Pathways of the targets:
- Neuroactive ligand-receptor interaction (hsa04080)
- Glucagon signaling pathway (hsa04922)

Classification:
- Anatomical Therapeutic Chemical (ATC) classification > H SYSTEMIC HORMONAL PREPARATIONS, EXCL. SEX HORMONES AND INSULINS > H04 PANCREATIC HORMONES > H04A GLYCOGENOLYTIC HORMONES > H04AA Glycogenolytic hormones > H04AA01 Glucagon
- USP drug classification > Blood Glucose Regulators > Glycemic Agents > Glucagon
- Therapeutic category of drugs in Japan > 2  Agents affecting individual organs > 24  Hormones > 249  Miscellaneous > 2492  Pancreatic hormones
- Therapeutic category of drugs in Japan > 7  Agents not mainly for therapeutic purpose > 72  Intracorporeal diagnostic agents > 722  Various function testing reagents > 7229  Others
- Target-based classification of drugs > G Protein-coupled receptors > Secretin receptor family > Glucagon > GCGR
- Drugs listed in the Japanese Pharmacopoeia > Chemicals
- New drug approvals in Europe [br08329.html] > European public assessment reports (EPAR) authorised medicine

Comment:
- Glucagon is a single-chain polypeptide that contains 29 amino acid residues.
- Same as: C01501
- Therapeutic category: 2492 7229
- ATC code: H04AA01
- Chemical structure group: DG00511
- Product (DG00511): D00116<JP/US> D02118<US>

Cross-references:
- CAS: 9007-92-5
- PubChem: 7847184
- ChEBI: 5391
- J-GLOBAL: J9.063H
